Organism: Homo sapiens
Source: Almen2009, classes

Members (4):
1. ACSL1, ACSL3, ACSL4, ACSL5

Category: 6.2.1